Tetrahydrofolate interconversion in Exiguobacterium artemiae (strain DSM 17290 / CCUG 55495 / CIP 109462 / JCM 13490 / 255-15) (Exiguobacterium sibiricum)

Class: One-carbon metabolism

Member: Bifunctional protein FolD, gene folD (Exig_0904), UniProt B1YLQ1, EC 1.5.1.5, 3.5.4.9
  (6R)-5,10-methylene-5,6,7,8-tetrahydrofolate + NADP(+) = (6R)-5,10-methenyltetrahydrofolate + NADPH [RHEA:22812]
  (6R)-5,10-methenyltetrahydrofolate + H2O = (6R)-10-formyltetrahydrofolate + H(+) [RHEA:23700]
  Function: Catalyzes the oxidation of 5,10-methylenetetrahydrofolate to 5,10-methenyltetrahydrofolate and then the hydrolysis of 5,10-methenyltetrahydrofolate to 10-formyltetrahydrofolate.
  Evidence for the pathway: by sequence model
Member: Serine hydroxymethyltransferase, gene glyA (Exig_2693), UniProt B1YEH3, EC 2.1.2.1
  (6R)-5,10-methylene-5,6,7,8-tetrahydrofolate + glycine + H2O = (6S)-5,6,7,8-tetrahydrofolate + L-serine [RHEA:15481]
  Cofactors: pyridoxal 5'-phosphate
  Location: Cytoplasm
  Function: Catalyzes the reversible interconversion of serine and glycine with tetrahydrofolate (THF) serving as the one-carbon carrier. This reaction serves as the major source of one-carbon groups required for the biosynthesis of purines, thymidylate, methionine, and other important biomolecules. Also exhibits THF-independent aldolase activity toward beta-hydroxyamino acids, producing glycine and aldehydes, via a retro-aldol mechanism.
  Evidence for the pathway: by sequence model
